Text mining of the figure suggests these Homo sapiens genes: BAX, MTOR, ATG7
Text mining of the figure suggests these Mus musculus genes: Bax, Bc1, Mtor, Atg7

Caption: The anti‐tumour mechanism of Tan‐Ⅰ
Paper: Tanshinone I attenuates the malignant biological properties of ovarian cancer by inducing apoptosis and autophagy via the inactivation of PI3K/AKT/mTOR pathway. Jin Zhou, et al. Cell Prolif. 2020 Feb;53(2):e12739. PMC7046305, F7
Pathway figure: Anti‐tumour mechanism of Tan‐Ⅰ
